# Nomilin
KEGG compound C08773

Properties
* Formula: C28H34O9
* Exact mass: 514.2203
* Mol weight: 514.56

Classification
* Phytochemical compounds > Terpenoids > Triterpenoids (C30) > Others

Cross-references
* CAS: 1063-77-0
* PubChem: 10966
* ChEBI: 7609
* KNApSAcK: C00003722
* PDB-CCD: G3L[PDBj]
* J-GLOBAL: J82.297C
